Cytochrome metabolism in Homo sapiens
Subsystem of Recon3D, a genome-scale metabolic model of Homo sapiens, version 3.01. It holds 15 reactions and 16 genes.

1. 4-Nitrophenol Sulfotransferase (4NPHSULT), EC 2.8.2.1
   3'-Phosphoadenylyl Sulfate + 4-Nitrophenolate -> Proton + Adenosine 3,5-Bismonophosphate + 4-Nitrophenyl Sulfate  (cytosol)
   Genes: SULT1A2 or SULT1A1 or SULT1A2 or SULT1A3 or SULT1A1 or SULT1A3 or SULT1A1 or SULT1A1 or SULT1A3 or SULT1A1
   Evidence: PMID 11535246, 15293241
   Note: RS/TV (6/14/05)

2. Fatty Acid Omega-Hydroxylase (FAH1), EC 6.2.1.3
   Oxygen + Proton + Nicotinamide Adenine Dinucleotide Phosphate - Reduced + Dodecanoic Acid -> Water + Nicotinamide Adenine Dinucleotide Phosphate + Omega Hydroxy Dodecanoate (N-C12:0)  (cytosol)
   Genes: CYP4A11
   Evidence: PMID 11996015, 7679927, 8274222
   Note: fatty acid hydroxylation NJ

3. Fatty Acid Omega-Hydroxylase (FAH2), EC 6.2.1.2
   Oxygen + Proton + Nicotinamide Adenine Dinucleotide Phosphate - Reduced + Tetradecanoic Acid -> Water + Nicotinamide Adenine Dinucleotide Phosphate + Omega Hydroxy Tetradecanoate (N-C14:0)  (cytosol)
   Genes: CYP4A11
   Evidence: PMID 11996015, 7679927, 8274222
   Note: fatty acid omega hydroxylation NJ

4. Fatty Acid Omega-Hydroxylase (FAH3), EC 1.14.13.
   Oxygen + Nicotinamide Adenine Dinucleotide Phosphate - Reduced + Hexadecanoate (N-C16:0) -> Water + Nicotinamide Adenine Dinucleotide Phosphate + Omega Hydroxy Hexadecanoate (N-C16:0)  (cytosol)
   Genes: CYP4A11
   Evidence: PMID 11996015, 7679927, 8274222
   Note: fatty acid omega hydroxylation NJ

5. Cytochrome P450 2A6 (P4502A6), EC 1.14.14.1
   Oxygen + Proton + Nicotinamide Adenine Dinucleotide Phosphate - Reduced + Coumarin -> Water + Nicotinamide Adenine Dinucleotide Phosphate + Umbelliferone  (cytosol)
   Genes: CYP2A13 or CYP2A6
   Evidence: PMID 15579107, 9827545
   Note: coumarin: 7 hydroxylation assumed to take place on outer membrane - xenobiotic metabolism NJ

6. Cytochrome P450 2C18 (P4502C18), EC 1.14.14.1
   0.5 Oxygen + Proton + Nicotinamide Adenine Dinucleotide Phosphate - Reduced + Antipyrine -> Nicotinamide Adenine Dinucleotide Phosphate + Demethylated Antipyrine + Methanol  (cytosol)
   Genes: CYP2C18
   Evidence: PMID 15579107, 8110777
   Note: antipyrine N-demethylation assumed to take place on outer membrane stoichiometry inferred (methanol production vs methane production?) NJ

7. Cytochrome P450 2C19 (P4502C19), EC 1.14.14.1
   Oxygen + Proton + Nicotinamide Adenine Dinucleotide Phosphate - Reduced + Omeprazole -> Water + Nicotinamide Adenine Dinucleotide Phosphate + 5-Hydroxy Omeprazole  (cytosol)
   Genes: CYP2C19
   Evidence: PMID 15579107, 3442670
   Note: omeprazole 5 methyl hydroxylation assumed to take place on outer membrane - since a xenobiotic NJ

8. Cytochrome P450 2C8 (P4502C8), EC 1.14.14.1
   Oxygen + Proton + Nicotinamide Adenine Dinucleotide Phosphate - Reduced + Paclitaxel -> Water + Nicotinamide Adenine Dinucleotide Phosphate + 6 Alpha Hydroxy Taxol/ 6 Alpha Hydroxy Paclitaxel  (cytosol)
   Genes: CYP2C8 or CYP2C8
   Evidence: PMID 15579107
   Note: paclitaxol 6 alpha hydroxylation assumed to take place on outer membrane - xenobiotic metabolism NJ

9. Cytochrome P450 2C9 (P4502C9), EC 1.14.14.1
   Oxygen + Proton + Nicotinamide Adenine Dinucleotide Phosphate - Reduced + Tolbutamide -> Water + Nicotinamide Adenine Dinucleotide Phosphate + 4-Hydroxy Tolbutamide  (cytosol)
   Genes: CYP2C9
   Evidence: PMID 15579107, 2827463, 3032244
   Note: tolbutamide 4 methyl hydroxylation assumed to take place on outer membrane - xenobiotic metabolism NJ

10. Cytochrome P450 2D6 (P4502D6), EC 1.14.13.15
   Oxygen + Proton + Nicotinamide Adenine Dinucleotide Phosphate - Reduced + Debrisoquine -> Water + Nicotinamide Adenine Dinucleotide Phosphate + 4-Hydroxy Debrisoquine  (cytosol)
   Genes: CYP2D6
   Evidence: PMID 15579107
   Note: debrisoquine 4-hydroxylation assumed to take place on outer membrane NJ

11. Cytochrome P450 2E1 (P4502E1), EC 1.14.13.15
   Oxygen + Proton + Nicotinamide Adenine Dinucleotide Phosphate - Reduced + 4-Nitrophenolate -> Water + 2-Hydroxy-4-Nitrophenolate + Nicotinamide Adenine Dinucleotide Phosphate  (cytosol)
   Genes: CYP2E1
   Evidence: PMID 15579107, 3233219
   Note: _4 nitrophenol 2-hydroxylation assumed to take place on outer membrane (xenobiotic metabolism) NJ

12. Cytochrome P450 2F1 (P4502F1), EC 1.14.13.15
   Oxygen + Proton + Nicotinamide Adenine Dinucleotide Phosphate - Reduced + Naphthalene -> Water + Nicotinamide Adenine Dinucleotide Phosphate + Naphthalene Epoxide  (cytosol)
   Genes: CYP2F1
   Evidence: PMID 15579107, 1974816
   Note: naphthalene epoxidation assumed to take place on outer membrane NJ

13. Cytochrome P450 3A4 (P4503A4), EC 1.14.13.15
   Oxygen + Proton + Nicotinamide Adenine Dinucleotide Phosphate - Reduced + Nifedipine -> Water + Nicotinamide Adenine Dinucleotide Phosphate + Hydroxy Nifedipine  (cytosol)
   Genes: CYP3A4
   Evidence: PMID 11726664, 15579107, 3460094
   Note: N-oxidation of nifedipine assumed to take place on outer membrane NJ

14. Cytochrome P450 3A5 (P4503A5), EC 1.14.14.1
   Oxygen + Proton + Nicotinamide Adenine Dinucleotide Phosphate - Reduced + Aflatoxin B1 -> Water + Nicotinamide Adenine Dinucleotide Phosphate + Aflatoxin B1 Exo-8,9-Epoxide  (cytosol)
   Genes: CYP3A5
   Evidence: PMID 15579107
   Note: _8,9 epoxidation of aflatoxin assumed to take place on outer membrane NJ

15. Cytochrome P450 4F12/4F2 (P4504F123r), EC 1.14.14.1
   Oxygen + Proton + Nicotinamide Adenine Dinucleotide Phosphate - Reduced + Ebastine -> Water + Nicotinamide Adenine Dinucleotide Phosphate + Hydroxylated Ebastine  (endoplasmic reticulum)
   Genes: CYP4F12
   Evidence: PMID 15579107
   Note: omega hydroxylation of ebastine NJ

Genes: SULT1A2, SULT1A1, SULT1A3, CYP4A11, CYP2A13, CYP2A6, CYP2C18, CYP2C19, CYP2C8, CYP2C9, CYP2D6, CYP2E1, CYP2F1, CYP3A4, CYP3A5, CYP4F12